4 reactions in ModelSEED biochemistry, ordered through shared intermediates.

1. unknown isoflavone <=> dalpatein 7-O-beta-D-apiofuranosyl-(1->6)-beta-D-glucopyranoside
  RXN-9164.c, rxn25408
2. H2O + dalpatein 7-O-beta-D-apiofuranosyl-(1->6)-beta-D-glucopyranoside <=> H+ + beta-D-apiofuranosyl-(1->6)-D-glucose + 6,2'-dimethoxy-4',5'-methylenedioxyisoflavone
  RXN-9163.c, rxn25407; EC 3.2.1.-
3. H2O + 7-beta-D-apiofuranosyl-(1->6)-beta-D-glucopyranosyloxy) isoflavonoid <=> H+ + beta-D-apiofuranosyl-(1->6)-D-glucose + dalnigrein
  Beta-apiosyl-beta-glucosidase, rxn17939; EC 3.2.1.-, 3.2.1.161
4. unknown isoflavone <=> 7-beta-D-apiofuranosyl-(1->6)-beta-D-glucopyranosyloxy) isoflavonoid
  RXN-9166.c, rxn25410

Name of this MetaCyc pathway: dalpatein and dalnigrein biosynthesis
Classes: Isoflavonoid Biosynthesis; Flavonoid Biosynthesis; Phenylpropanoid Derivative Biosynthesis; Secondary Metabolite Biosynthesis